3-hexenol:NAD+ oxidoreductase
KEGG reaction R10783

## Equation
3-Hexenal + NADH + H+ <=> 3-Hexenol + NAD+

## Compounds
* NAD+ (C00003, C21H28N7O14P2)
* NADH (C00004, C21H29N7O14P2)
* H+ (C00080, H)
* 3-Hexenol (C08492, C6H12O)
* 3-Hexenal (C16310, C6H10O)

## Substrate-product pairs
* NAD+ / NADH (RC00001)
* 3-Hexenol / 3-Hexenal (RC00087)

## Pathways
* alpha-Linolenic acid metabolism (map00592)
* Biosynthesis of secondary metabolites (map01110)

## Enzymes
* alcohol dehydrogenase (EC 1.1.1.1)

## Orthologs
* alcohol dehydrogenase class-P (ADH1, K18857): Arabidopsis AT1G32780, AT1G64710, ADH1, AT5G24760
